Pathway figure: Network Thermodynamic Curation of Human and Yeast Genome-Scale Metabolic Models
Paper: Network Thermodynamic Curation of Human and Yeast Genome-Scale Metabolic Models. Verónica S. Martínez, et al. Biophys J. 2014 Jul 15;107(2):493-503. PMC4104063, F2
Candidate Homo sapiens genes, from OCR of the figure and alias matching: GART, PAICS, AIR, AIRN, ATP8A2, WDTC1

Caption: AIRCr. The human enzyme PAIS catalyzes both the AIRCr and PRASCS reactions (green). The yeast enzyme ADE2 catalyzes the AIRCr reaction coupled with ATP hydrolysis (purple). The parallel pathway utilized by bacteria is shown in light blue. These are the three different ways that different organisms overcome the energy demand to produce CAIR from AIR.
